Ortholog: TRIAP1/MDM35 family protein
KEGG ortholog K17968
Symbol: TRIAP1, MDM35

Functional classification
  KEGG Orthology (KO) > Brite Hierarchies > Protein families: genetic information processing > Mitochondrial biogenesis
  Mitochondrial biogenesis > Mitochondrial quality control factors > Mitochondrial dynamics > Fission and Fusion factors

Genes in model organisms
  Homo sapiens (human): TRIAP1
  Mus musculus (house mouse): Triap1
  Drosophila melanogaster (fruit fly): CG30108, CG30109
  Caenorhabditis elegans (nematode): mdmh-35
  Saccharomyces cerevisiae (budding yeast): MDM35
  Arabidopsis thaliana (thale cress): AT4G33100
  Rattus norvegicus (rat): Triap1
  Danio rerio (zebrafish): triap1
  Schizosaccharomyces pombe (fission yeast): mdm35
  Oryza sativa japonica (Japanese rice): 4346853

Cross-references
  GO: 0043027

References
  Park WR and Nakamura Y. p53CSV, a novel p53-inducible gene involved in the p53-dependent cell-survival pathway. Cancer Res 65:1197-206 (2005) PMID:15735003
